Curated chemical-gene interactions, Comparative Toxicogenomics Database
Organism: Mus musculus

Interactions in context:
- the compound binds to and results in increased activity of NR1H4 protein (PMID 22918042)

Effects on cell and tissue processes:
- the compound results in increased lipid homeostasis, in Plasma (PMID 22918042)
- [the compound results in increased lipid homeostasis] which results in decreased abundance of Cholesterol, HDL, in Plasma (PMID 22918042)
- [the compound results in increased lipid homeostasis] which results in decreased abundance of Cholesterol, LDL, in Plasma (PMID 22918042)
- [the compound results in increased lipid homeostasis] which results in decreased abundance of Cholesterol, VLDL, in Plasma (PMID 22918042)
- [the compound results in increased lipid homeostasis] which results in decreased abundance of Triglycerides, in Plasma (PMID 22918042)

Compound: 4-(((6-((5-cyclopropyl-3-(2,6-dichlorophenyl)-4-isoxazolyl)methoxy)-2-(trifluoromethyl)-3-pyridinyl)methylamino)methyl)benzoic acid (MeSH C000598201)
